Pathway figure: FGF2 functions through FGFR dependent or independent pathways
Paper: FGF2, an Immunomodulatory Factor in Asthma and Chronic Obstructive Pulmonary Disease (COPD). Yuanyang Tan, et al. Front Cell Dev Biol. 2020;8:223. PMC7142218, F1
Candidate Homo sapiens genes, from OCR of the figure and alias matching: FGFR3, FGFR1, FGFR2, FGFR4, FGF2, FRS2, GRB2, MAVS, IRF3, IRF7

Caption: FGF2 functions through FGFR dependent or independent pathways. The binding of FGF2 to FGFR induces the formation of FGF2-FGFR-HSPG complex, which leads to receptor dimerization and transphosphorylation of tyrosine kinase domains. The major FGFR kinase substrate, FRS2α, is phosphorylated by the activated FGFR kinase and recruits the adaptor protein, GRB2 and SHP2. This results in subsequent activation of MAPK and PI3K-AKT pathways. In addition, the combination of FGF2 and FGFR also activates JAK and PLCγ, the former activates the STAT pathway, the latter hydrolyzes PIP2 into IP3 and DAG, and activates Ca2+ and PKC signaling, respectively. As compared to extracellular FGF2 signaling, cytosol FGF2 binds to RIG-1 to prevent RIG-1 degradation. While in viral infection, the binding of FGF2 with RIG-1 tends to prevent the binding of MAVS with RIG-1, and thus inhibit anti-viral innate immunity. (AKT, protein kinase B, also known as PKB; DAG, diacylglycerol; FGF2, fibroblast growth factor; FGFR, fibroblast growth factor receptor; FRS2α, FGF receptor substrate 2α; GRB1, growth factor receptor-bound protein 1; GRB2, growth factor receptor-bound protein 2; HSPG, heparan sulfate proteoglycan; IP3, inositol trisphosphate; IRF, interferon regulatory transcription factor; JAK, Janus kinase; MAPK, mitogen-activated protein kinase; MAVS, mitochondrial antiviral-signaling protein; MEK, mitogen-activated protein/extracellular signal-regulated kinase kinase; PI3K, phosphoinositide 3-kinase; PIP2, phosphatidylinositol (4,5)-bisphosphate; PKC, protein kinase C; PLC, phosphoinositide phospholipase C; RIG-1, retinoic acid-inducible gene 1; SHP2, src homology 2-containing phosphotyrosine phosphatase; SOS, son of sevenless; STAT, signal transducer and activator of transcription). (; ; ; ; ; ; ; ; ; ; ).
